MNXR170982: vitamin-K-epoxide reductase (warfarin-sensitive)

Reaction: [protein]-disulfide (MNXM1090169) + phylloquinol (MNXM1364297) = [protein]-dithiol (MNXM1090170) + phylloquinone (MNXM1364296)
Not balanced or not checked.
EC numbers: 1.17.4.4 (vitamin-K-epoxide reductase (warfarin-sensitive))

The same reaction in each source database:
- Rhea 57744: phylloquinol + [protein]-disulfide = phylloquinone + [protein]-dithiol
